Transcription factor: Lmo4 (LIM domain only 4)
Species: Mus musculus
Database: TRRUST v2
Content: regulatory links found by sentence-based text mining and checked by hand

Targets reported both ways (1):
- Bmp7 (bone morphogenetic protein 7): PMID 17452977
